DDIT3
Type: protein
Organism: Homo sapiens
Identifier: P35638
Protein name: DNA damage-inducible transcript 3 protein

Targets:
- DDIT3 up-regulates Apoptosis (phenotype) (indirect). PMID 31226023
- DDIT3 increases the expression of PPP1R15A by transcriptional regulation. PMID 31226023
- DDIT3 increases the expression of TRIB3 by transcriptional regulation (indirect). PMID 18940792
- DDIT3 represses the expression of ANKRD1 by transcriptional regulation (indirect). PMID 19299913
- DDIT3 represses the expression of ASNS by transcriptional regulation (indirect). PMID 18940792
- DDIT3 down-regulates the quantity of CEBPA by transcriptional regulation. PMID 7588595
- DDIT3 down-regulates the quantity of CEBPB by transcriptional regulation. PMID 7588595